# The Rotavirus Non-structural Glycoprotein 4 Viroporin (NSP4) Family (TC 1.A.94)

Transporter Classification Database family. Class 1: Channels/Pores; subclass 1.A: α-Type Channels.

The rotavirus nonstructural protein 4 (NSP4), an endoplasmic reticulum (ER) transmembrane glycoprotein, increases intracellular levels of cytoplasmicmonovalent cations and Ca2+ through a phospholipase C-independent pathway (Hyser and Estes 2015; ), which is required for virus replication and morphogenesis. Hyser et al. 2010 identified an NSP4 domain (amino acids [aa] 47 to 90) that inserts into membranes and has structural characteristics of viroporins that facilitate virus entry, assembly, or release. Mutational analysis showed that NSP4 viroporin activity was mediated by an amphipathic α-helical domain downstream of a conserved lysine cluster. The lysine cluster directed integral membrane insertion of the viroporin domain and was critical for viroporin activity. In epithelial cells, expression of wild-type NSP4 increased the levels of free cytoplasmic Ca2+, but NSP4 viroporin mutants maintained low levels of [Ca2+, were retained in the ER, and failed to form cytoplasmic vesicular structures, called puncta, which surround viral replication and assembly sites in rotavirus-infected cells. When [Ca2+]cyto was increased pharmacologically with thapsigargin, viroporin mutants formed puncta, showing that elevation of calcium levels and puncta formation are distinct functions of NSP4 and indicating that NSP4 directly or indirectly responds to elevated cytoplasmic calcium levels. NSP4 viroporin activity establishes the mechanism for NSP4-mediated elevation of [Ca2+]cyto, a critical event that regulates rotavirus replication and virion assembly (Hyser et al. 2010).

Filoviruses, such as Ebola and Marburg viruses, cause severe outbreaks of human infection, including the extensive epidemic of Ebola virus disease (EVD) in West Africa in 2014. The full length glycoprotein (GP), is encoded by the GP gene via RNA editing. Half of the amino acids comprising the 'delta peptide', a 40 amino acid carboxy-terminal fragment of GP, were identical between otherwise widely divergent species. A lysine-rich amphipathic peptide motif was noted at the carboxyl terminus of delta peptide with high structural relatedness to the cytolytic peptide of the non-structural protein 4 (NSP4) of rotavirus. EBOV delta peptide is a candidate viroporin, a cationic pore-forming peptide, and may contribute to EBOV pathogenesis (Gallaher and Garry 2015). Rotavirus maturation depends on intracellular host protein transport and autophagy for the accumulation of membranes required for virus replication (Crawford et al. 2019).

The secreted form of NSP4 acts as an enterotoxin that causes phospholipase C-dependent elevation of the intracellular calcium concentration in host intestinal mucosa cells (Bugarcic and Taylor 2006). Increased concentration of intracellular calcium disrupts the cytoskeleton and the tight junctions, raising the paracellular permeability. This potentiates chloride ion secretion through a calcium ion-dependent signaling pathway, inducing age-dependent diarrhea. To perform this enterotoxigenic role in vivo, NSP4 is released from infected enterocytes in a soluble form capable of diffusing within the intestinal lumen and interacting with host plasma membrane integrin receptors on neighboring epithelial cells(Seo et al. 2008).